Organism: Gloeothece citriformis (strain PCC 7424) (Cyanothece sp. (strain PCC 7424))

Member: Glucose-1-phosphate adenylyltransferase, gene glgC (PCC7424_0473), UniProt B7KDB8, EC 2.7.7.27
  alpha-D-glucose 1-phosphate + ATP + H(+) = ADP-alpha-D-glucose + diphosphate [RHEA:12120]
  Function: Involved in the biosynthesis of ADP-glucose, a building block required for the elongation reactions to produce glycogen. Catalyzes the reaction between ATP and alpha-D-glucose 1-phosphate (G1P) to produce pyrophosphate and ADP-Glc.
  Evidence for the pathway: by sequence model

Pathway: glycogen biosynthesis (glycan biosynthesis) in Gloeothece citriformis (strain PCC 7424) (Cyanothece sp. (strain PCC 7424)).
